Kinetic measurements of one enzymatic reaction
Homo sapiens: carbonyl reductase (NADPH) (EC 1.1.1.184), CBR1 (P16152), CBR3 (O75828). Source: Human Carbonyl Reductase Catalyzes Reduction of 4-Oxonon-2-enal (PMID 15476404).
  forward direction; recombinant; pH 7.4, 37 °C; Km(Glutathione-4-oxonon-2-enal) 0.000329 ± 7.75e-05 M, kcat/Km(Glutathione-4-oxonon-2-enal) 436.7 M^-1 s^-1, concentration(Glutathione-4-oxonon-2-enal) 7.6e-05 to 0.00076 M, Vmax 3.567e-06 ± 3.6e-07 mol s^-1 g^-1, kcat 0.1427 ± 0.0144 s^-1, concentration(NADPH) 0.0005 M

Reaction: H+ + NADPH + Glutathione-4-oxonon-2-enal <-> NADP+ + Glutathione-4-oxononanal (SABIO-RK)